Organism: Homo sapiens

Steps, following the curated links (steps without a link are placed after those that make their inputs):

(1) Nonenzymatic reaction
L-2-Amino-3-oxo-butanoic acid -> CO2 + Amino-acetone
Takes place in: cell
Where:
  L-2-Amino-3-oxo-butanoic acid = 2-amino-3-oxobutanoic acid
Next: step 3, step 2

(2) Oxidation/reduction
H2O + Amino-acetone + O2 -> Methyl-glyoxal + H2O2 + NH3
Takes place in: cell
Catalyst: MAOB | MAOA
Next: step 4

(3) Oxidation/reduction
Amino-acetone + H2O + O2 -> NH3 + Methyl-glyoxal + H2O2
Takes place in: cell
Catalyst: ABP1 (AOC1) | AOC2 | AOC3
Next: step 4

(4) Oxidation/reduction
Methyl-glyoxal + NADH -> NAD+ + Hydroxy-acetone
Takes place in: cell
Catalyst: HSD17B12 | NSDHL | LTB4DH (PTGR1) | AKR1B10

(5) Hydrolysis
L-O-Phospho-serine + H2O -> Orthophosphate + L-Serine
Takes place in: cell
Catalyst: PSPH
Where:
  L-O-Phospho-serine = O-phospho-L-serine
Next: step 8, step 20, step 6, step 9

(6) Lyase process
L-Homocysteine + L-Serine -> L-Cystathionine + H2O
Takes place in: cell
Catalyst: CBS
Next: step 7

(7) Lyase process
L-Cystathionine + H2O -> NH3 + L-Cysteine + 2-Oxo-butanoic acid
Takes place in: cell
Catalyst: CTH

(8) Lyase process
L-Serine -> NH3 + Pyruvic acid
Takes place in: cell
Catalyst: SDS

(9) Lyase process
L-Serine -> H2O + 2-Amino-acrylic acid
Takes place in: cell
Catalyst: SDS

(10) Methylation reaction
S-Adenosyl-L-methionine + Glycine -> Sarcosine + S-Adenosyl-L-homocysteine
Takes place in: cell
Catalyst: GNMT
Next: step 17

(11) Ligation
tRNA(Gly) + ATP + Glycine -> Pyrophosphate + Glycyl-tRNA(Gly) + AMP
Takes place in: cell
Catalyst: GARS (GARS1)
Where:
  Glycyl-tRNA(Gly) = Gly-tRNA(Gly)

(12) Methylation reaction
S-Adenosyl-L-methionine + Guanidino-acetic acid -> Creatine + S-Adenosyl-L-homocysteine
Takes place in: cell
Catalyst: GAMT

(13) Transference
Succinyl-CoA + Glycine -> CO2 + CoA + 5-Amino-4-oxo-pentanoic acid
Takes place in: cell
Catalyst: ALAS1 | ALAS2
Where:
  CoA = coenzyme A
  5-Amino-4-oxo-pentanoic acid = 5-aminolevulinic acid

(14) Oxidation/reduction
H2O + Glycine + O2 -> NH3 + H2O2 + Glyoxylic acid
Takes place in: cell
Catalyst: DAO

(15) Methylation reaction
L-Homocysteine + Betaine -> N,N-Dimethyl-glycine + L-Methionine
Takes place in: cell
Catalyst: BHMT
Where:
  Betaine = glycine betaine
Next: step 16

(16) Oxidation/reduction
H2O + Acceptor + N,N-Dimethyl-glycine -> Formaldehyde + Sarcosine + Reduced acceptor
Takes place in: cell
Catalyst: DMGDH
Where:
  Reduced acceptor = hydrogen donor
Next: step 17

(17) Oxidation/reduction
O2 + Sarcosine + H2O -> H2O2 + Glycine + Formaldehyde
Takes place in: cell
Catalyst: PIPOX

(18) Lyase process
O-Phosphatidyl-L-serine -> CO2 + Phosphatidyl-ethanolamine
Takes place in: cell
Catalyst: PISD
Where:
  O-Phosphatidyl-L-serine = phosphatidylserine
Next: step 19

(19) Methylation reaction
S-Adenosyl-L-methionine + Phosphatidyl-ethanolamine -> S-Adenosyl-L-homocysteine + Phosphatidyl-N-methyl-ethanolamine
Takes place in: cell
Catalyst: PEMT

(20) Ligation
tRNA(Ser) + ATP + L-Serine -> AMP + L-Seryl-tRNA(Ser) + Pyrophosphate
Takes place in: cell
Catalyst: SARS (SARS1)
Where:
  L-Seryl-tRNA(Ser) = Ser-tRNA(Ser)

(21) Oxidation/reduction
Glycine + Lipoylprotein -> S-Aminomethyl-dihydro-lipoylprotein + CO2
Takes place in: cell
Catalyst: GLDC
Where:
  S-Aminomethyl-dihydro-lipoylprotein = S(8)-aminomethyldihydrolipoylprotein

(22) Ligation
tRNA(Thr) + L-Threonine + ATP -> L-Threonyl-tRNA(Thr) + AMP + Pyrophosphate
Takes place in: cell
Catalyst: TARS (TARS1)
Where:
  L-Threonyl-tRNA(Thr) = Thr-tRNA(Thr)

Genes (sub-pathways included) (36): AGXT, AGXT2, AKR1B10, ALAS1, ALAS2, AOC1, AOC2, AOC3, BHMT, CBS, CTH, DAO, DLD, DMGDH, GAMT, GARS1, GATM, GCAT, GLDC, GNMT, HSD17B12, MAOA, MAOB, NSDHL, PEMT, PHGDH, PIPOX, PISD, PSAT1, PSPH, PTGR1, SARS1, SDS, SHMT1, SHMT2, TARS1

Name of the pathway: Glycine and Serine metabolism ( Glycine and Serine metabolism )
INOH (Pathway Commons 12) MI0025556; GO: glycine metabolic process (GO:0006544), L-serine metabolic process (GO:0006563), L-threonine metabolic process (GO:0006566)

Sub-pathways:
- Acetyl-CoA + Glycine = CoA + L-2-Amino-3-oxo-butanoic acid ( Glycine and Serine metabolism ) (followed by: ; ; ; ; ; )
- 2-Oxo-glutaric acid + L-O-Phospho-serine = L-Glutamic acid + 3-Phospho-hydroxy-pyruvic acid ( Glycine and Serine metabolism ) (followed by: )
- L-Tetrahydro-folic acid + L-Serine = 5,10-Methylene-tetrahydro-folic acid + Glycine + H2O ( Glycine and Serine metabolism ) (followed by: ; ; ; ; ; )
- L-Alanine + Glyoxylic acid = Pyruvic acid + Glycine ( Glycine and Serine metabolism ) (followed by: ; ; ; ; )
- L-Arginine + Glycine = L-Ornithine + Guanidino-acetic acid ( Glycine and Serine metabolism ) (followed by: ; ; ; ; ; )
- L-Serine + Pyruvic acid = Hydroxy-pyruvic acid + L-Alanine ( Glycine and Serine metabolism ) (followed by: )
- NAD+ + Dihydro-lipoylprotein = NADH + Lipoylprotein ( Glycine and Serine metabolism ) (followed by: )
- NAD+ + D-Glycerate 3-phosphate = NADH + 3-Phospho-hydroxy-pyruvic acid ( Glycine and Serine metabolism )